Kinetic measurements of one enzymatic reaction
Bacteroides fragilis: beta-lactamase (EC 3.5.2.6), ccrA (P25910). Source: High-yield expression, purification, and characterization of active, soluble Bacteroides fragilis metallo-beta-lactamase, CcrA (PMID 9126607).
  - forward direction; rate law Michaelis-Menten; recombinant; pH 7, 25 °C; Km(L-695,256) 4.3e-05 M, kcat 13 s^-1, concentration(unknown compound) 9.4e-08 M

Reaction: H2O + L-695,256 <-> Substituted beta-amino acid (SABIO-RK)